Reaction class: C1a-C2a:*-*:C5a-C2y; C5a-C2y:*-*:C1a+C2b+O5a-C2a+C2x+O7x; C6a-C7x:O6a+*-*+O7x:C2b+O6a-C2x+O6a; O5a-O7x:*-C7x:C5a-C2y
KEGG reaction class RC02674 (atom-type changes at the reaction centre, the different atoms and the matched atoms)

Substrate-product pairs
* Protoanemonin / cis-Acetylacrylate

Reactions
* Protoanemonin + H2O <=> cis-Acetylacrylate (R05510)

Pathways
* Chlorocyclohexane and chlorobenzene degradation (rn00361)
* Microbial metabolism in diverse environments (rn01120)

Orthologs
* carboxymethylenebutenolidase [EC:3.1.1.45] (K01061)
